Pathway figure: Schematic overview of the de-novo biosynthesis pathway of para-amino phenylethanol (PAPE) or para-amino phenylacetic acid (4-APA) via expanded shikimate pathway in E
Paper: Metabolic Engineering of Escherichia coli for para-Amino-Phenylethanol and para-Amino-Phenylacetic Acid Biosynthesis. Behrouz Mohammadi Nargesi, et al. Front Bioeng Biotechnol. 2018;6:201. PMC6328984, F1
Candidate Homo sapiens genes, from OCR of the figure and alias matching: PAEP, AZIN2, GLI3, PCDH8, SHPK, APP, WDTC1

Caption: Schematic overview of the de-novo biosynthesis pathway of para-amino phenylethanol (PAPE) or para-amino phenylacetic acid (4-APA) via expanded shikimate pathway in E. coli strains from glucose. The genes expressed from plasmids are indicated by white letters on black backgrounds (pabAB, papB, papC, aro10, aroF, aroB, aroL, adHI, adHII, yahK, or feaB). Enzymes and molecules are abbreviated as follows: G6P, glucose 6-phosphate; F6P, fructose 6-phosphate; F1.6-BP, fructose 1,6-bisphosphate; G3P, glyceraldehyde 3-phosphate; DHAP, dihydroxyacetone phosphate; PPP, Pentose phosphate pathway; E4P, erythrose 4-phosphate; PEP, phosphoenolpyruvic acid; DAHP, 3-deoxy-D-arabinoheptulosonate 7-phosphate; DHQ, dehydroquinate; SHK, shikimic acid; S3P, shikimate 3-phosphate; aroF, DAHP synthase; aroB, dehydroquinate synthase; aroL, shikimate kinase I; pabAB, p-amino-4-deoxychorismate (ADC) synthase; papB, ADC mutase; papC, p-amino-4-deoxyprephenate dehydrogenase; tyrB, aromatic aminotransferase; aspC, aspartate aminotransferase; aro10, ThDP-ketoacid decarboxylase; ADHI and ADHII, alcohol dehydrogenase I and II; yahK, aldehyde reductase; feaB, phenylacetaldehyde dehydrogenase.
